AL 8810
Homo sapiens, Comparative Toxicogenomics Database, MeSH C121227

Interactions in context:
- AL 8810 inhibits the reaction [fluprostenol promotes the reaction [Oxidopamine results in increased expression of GCLM mRNA]] (PMID 33486071)
- AL 8810 inhibits the reaction [fluprostenol promotes the reaction [Oxidopamine results in increased expression of HMOX1 mRNA]] (PMID 33486071)
- AL 8810 inhibits the reaction [Oxidopamine results in increased phosphorylation of MAPK1 protein] (PMID 33486071)
- AL 8810 inhibits the reaction [Oxidopamine results in increased phosphorylation of MAPK3 protein] (PMID 33486071)
- AL 8810 inhibits the reaction [Oxidopamine affects the localization of NFE2L2 protein] (PMID 33486071)
- AL 8810 inhibits the reaction [fluprostenol promotes the reaction [Oxidopamine results in increased expression of NQO1 mRNA]] (PMID 33486071)

Effects on cell and tissue processes:
- AL 8810 inhibits the reaction [fluprostenol inhibits the reaction [Oxidopamine results in decreased cellular metabolic process]], in Neurons, Cell Line, Tumor (PMID 33486071)
- AL 8810 inhibits the reaction [fluprostenol inhibits the reaction [[Oxidopamine affects reactive oxygen species metabolic process] which results in increased abundance of Reactive Oxygen Species]], in Neurons, Cell Line, Tumor, Intracellular Space (PMID 33486071)
- AL 8810 inhibits the reaction [fluprostenol inhibits the reaction [Oxidopamine results in decreased superoxide dismutase activity]], in Neurons, Cell Line, Tumor (PMID 33486071)
